Pathway figure: Outline of the biosynthetic pathway of aflatoxins (AFs) and the AF gene cluster
Paper: verA Gene is Involved in the Step to Make the Xanthone Structure of Demethylsterigmatocystin in Aflatoxin Biosynthesis. Hongmei Zeng, et al. Int J Mol Sci. 2020 Sep;21(17):6389. PMC7503927, F1

Caption: Outline of the biosynthetic pathway of aflatoxins (AFs) and the AF gene cluster. (A) The formations of 1-group AFs (AFB1 and AFG1) from VA and 2-group AFs (AFB2 and AFG2) from VB. In the biosynthesis of AF, there are pathways for the formation of 1-group AFs (AFB1 and AFG1) from VA and 2-group AFs (AFB2 and AFG2) from VB. VB is converted to VA, and VA and VB respectively serve as precursors of 1-group and 2-group AFs. ver-1 (aflM), ordB (aflX), hypA (aflY), and verA (aflN) genes are suspected to be involved in the step from VA to DMST as well as the step from VB to DHDMST. dmtA (aflO) gene, which is a homolog of A. nidulans stcP gene, is involved in the conversion from DMST to ST as well as the conversion from DHDMST to DHST. (B) The structures of STM and DHSTM. STM is the stereoisomer of DMST, and DHSTM is the stereoisomer of DHDMDT. (C) The AF gene cluster in the genome of aflatoxigenic fungus. Enzyme genes and regulatory gene(s) are schematically shown in an approx. 70-kb DNA region. verA gene (closed arrow) and each of ver-1, ordB and hypA genes (striped arrows), and dmtA gene (open arrow) are indicated. DHDMST: dihydrodemethylsterigmatocystin, DHST: dihydrosterigmatocystin, DHSTM: dihydrosterigmatocystin, DMST: demethylsterigmatocystin, ST: sterigmatocystin, STM: sterigmatin, VA: versicolorin A, VB: versicolorin B.
